Homoserine O-acetyltransferase (gene METXA, UniProt Q4JTI5, HMDBP13998); also called HAT, Homoserine transacetylase, HTA

Organism: Corynebacterium jeikeium K411
EC: 2.3.1.31
Specific function: Transfers an acetyl group from acetyl-CoA to L-homoserine, forming acetyl-L-homoserine.
Domains: Abhydrolase_1 (PF00561)

Pathways
Biosynthesis of amino acids (map01230); Biosynthesis of secondary metabolites (map01110); Cysteine and methionine metabolism (map00270); L-methionine biosynthesis via de novo pathway; Sulfur metabolism (map00920)

Gene Ontology
Biological process: methionine biosynthetic process
Cellular component: cytoplasm
Molecular function: homoserine O-acetyltransferase activity

References
PMID 15968079